Causal activity model. Organism: Mus musculus.

1. activity of Pcdhgc4 [mutant phenotype: PMID 38285948]
   is causally upstream of or within step 2 (programmed cell death) [mutant phenotype: PMID 38285948]

2. programmed cell death
   occurs in: cortical interneuron [PMID 38285948]

Gene products: Pcdhgc4

Model: Pcdhgc4 mouse PMID:38285948